Regulon: sigD regulon
Organism: Mycobacterium tuberculosis H37Rv
Source: CoryneRegNet 7
Regulator gene: Rv3414c, ECF RNA polymerase sigma factor SigD

Activated targets (1):
Operon starting at Rv3410c
  - sigD (Rv3414c), ECF RNA polymerase sigma factor SigD: experimental (Minch et al. 2015), PMID 25581030
